Antioxidant and Signal-Modulating Effects of Brown Seaweed-Derived Compounds against Oxidative Stress-Associated Pathology
Antioxidant and Signal-Modulating Effects of Brown Seaweed-Derived Compounds against Oxidative Stress-Associated Pathology. Rahima Begum, et al. Oxid Med Cell Longev. 2021;2021:9974890. PMC8289617, F16

Overview of the biological role of fucosterol derived from brown seaweeds in alleviating the oxidative stress-mediated signaling pathway.

Possible Mus musculus genes, matched automatically to the figure's text: 106821731, Cat, Bax, Bc1
